# Tolvaptan (JAN/USAN/INN)
KEGG drug D01213
Also called: Samsca (TN)

Properties
- Formula: C26H25ClN2O3
- Exact mass: 448.1554
- Mol weight: 448.94

Efficacy
- Diuretic, Vasopressin V2 receptor antagonist

Targets
- AVPR2

Pathways of the targets
- Neuroactive ligand-receptor interaction (hsa04080)
- Vasopressin-regulated water reabsorption (hsa04962)

Metabolism
- Enzyme: CYP3A4
- Transporter: ABCB1

Interactions
- Transporter inhibition: ABCB1

Class
- Cardiovascular agent
- DG01506  Arginine vasopressin receptor 2 (AVPR2) antagonist
- Metabolizing enzyme substrate
- DG01633  CYP3A/CYP3A4 substrate
- DG02913  CYP3A4 substrate
- Transporter substrate
- DG01665  ABCB1 substrate
- Transporter inhibitor
- DG01622  ABCB1 inhibitor

Classification
- Anatomical Therapeutic Chemical (ATC) classification > C CARDIOVASCULAR SYSTEM > C03 DIURETICS > C03X OTHER DIURETICS > C03XA Vasopressin antagonists > C03XA01 Tolvaptan
- USP drug classification > Electrolytes/Minerals/Metals/Vitamins > Electrolyte/Mineral/Metal Modifiers > Tolvaptan
- Therapeutic category of drugs in Japan > 2  Agents affecting individual organs > 21  Cardiovascular agents > 213  Diuretics > 2139  Others
- Therapeutic category of drugs in Japan > 2  Agents affecting individual organs > 24  Hormones > 249  Miscellaneous > 2499  Others
- Drug groups > Cardiovascular agent > DG01506  Arginine vasopressin receptor 2 (AVPR2) antagonist > DG03074  Tolvaptan
- Drug groups > Metabolizing enzyme substrate > DG01633  CYP3A/CYP3A4 substrate > DG02913  CYP3A4 substrate
- Drug groups > Transporter substrate > DG01665  ABCB1 substrate
- Drug groups > Transporter inhibitor > DG01622  ABCB1 inhibitor
- Target-based classification of drugs > G Protein-coupled receptors > Rhodopsin family > Vasopressin > AVPR2
- New drug approvals in the USA [br08319.html] > New molecular entities and new therapeutic biological products
- New drug approvals in Europe [br08329.html] > European public assessment reports (EPAR) authorised medicine
- New drug approvals in Japan [br08318.html] > Drugs with new active ingredients
- New drug approvals in the USA, Europe and Japan [br08328.html] > Approval dates by FDA, EMA and PMDA
- Drug metabolizing enzymes and transporters [br08309.html] > Drug metabolizing enzymes
- Drug metabolizing enzymes and transporters [br08309.html] > Drug transporters

Comment
- Treatment of congestive heart failure and hyponatremia
- Therapeutic category: 2139 2499
- ATC code: C03XA01
- Chemical structure group: DG03074
- Product (DG03074): D01213<JP/US> D11659<JP>

Cross-references
- CAS: 150683-30-0
- PubChem: 7848276
- ChEBI: 32246
- LigandBox: D01213
